Category: Neuregulin
Organism: Homo sapiens
Source: ICELLNET, subfamily

Members (7):
ERBB2, ERBB3, ERBB4, NRG1, NRG2, NRG3, NRG4